Ortholog: dTDP-D-Quip3N acetylase
KEGG ortholog K24251
Symbol: qdtC
EC: 2.3.1.-

Reactions catalysed
  Acetyl-CoA + dTDP-3-amino-3,6-dideoxy-D-glucose <=> CoA + dTDP-3-acetamido-3,6-dideoxy-alpha-D-glucose (R12549)

Pathways
  O-Antigen nucleotide sugar biosynthesis (map00541)
  Metabolic pathways (map01100)
  Biosynthesis of nucleotide sugars (map01250)

Modules
  dTDP-Qui3NAc biosynthesis, Glc-1P => dTDP-Qui3NAc (M01024)

Cross-references
  COG: COG1044

References
  Pfostl A et al. Biosynthesis of dTDP-3-acetamido-3,6-dideoxy-alpha-D-glucose. Biochem J 410:187-94 (2008) doi:10.1042/BJ20071044
